Reaction: dimethylarginine (MNXM155429) + H2O (WATER) = L-citrulline (MNXM732471) + dimethylamine (MNXM796)
Not balanced or not checked.

The same reaction in each source database:
- BiGG: L-Citrulline + H+ + Dimethylamine = H2O H2O + Dimethylarginine

Names: Dimethylarginine Dimethylaminohydrolase

Source identifiers: BiGG DMARG
MetaNetX MNXR97511
